MNXR168645: Clostridium oedematiens beta- and gamma-toxins

Reaction: H(+) (MNXM1) + phosphocholine (MNXM229) + 1,2-dihexadecanoyl-sn-glycerol (MNXM3132) = 1,2-dihexadecanoyl-sn-glycero-3-phosphocholine (MNXM32122) + H2O (WATER)
Mass and charge balanced.
Compounds:
- H(+) (MNXM1; mnx:PROTON), H, charge 1, SMILES [H+]
- phosphocholine (MNXM229; chebi:295975), C5H13NO4P, charge -1, SMILES C[N+](C)(C)CCOP(=O)([O-])[O-]
- 1,2-dihexadecanoyl-sn-glycerol (MNXM3132; chebi:82929), C35H68O5, charge 0, SMILES CCCCCCCCCCCCCCCC(=O)OC[C@H](CO)OC(=O)CCCCCCCCCCCCCCC
- 1,2-dihexadecanoyl-sn-glycero-3-phosphocholine (MNXM32122; chebi:72999), C40H80NO8P, charge 0, SMILES CCCCCCCCCCCCCCCC(=O)OC[C@H](COP(=O)([O-])OCC[N+](C)(C)C)OC(=O)CCCCCCCCCCCCCCC
- H2O (WATER; mnx:WATER), H2O, charge 0, SMILES [H]O[H]
EC numbers: 3.1.4.3 (phospholipase C)

The same reaction in each source database:
- Rhea 45304: 1,2-dihexadecanoyl-sn-glycero-3-phosphocholine + H2O = 1,2-dihexadecanoyl-sn-glycerol + phosphocholine + H(+)
- ModelSEED rxn37010 (Clostridium oedematiens beta- and gamma-toxins; Clostridium welchii alpha-toxin; PHOSPHOLIPASE-C-RXN.c.metaexp.1-2-DIPALMITOYLPHOSPHATIDYLCHOLINE_CPD66-34; alpha-toxin; heat-labile hemolysin; lecithinase C; lipophosphodiesterase C; lipophosphodiesterase I; phosphatidase C; phosphatidylcholine cholinephosphohydrolase; phospholipase C): H2O + 1,2-dihexadecanoyl-sn-glycero-3-phosphocholine = H+ + Phosphocholine + 1,2-dipalmitoylglycerol
- ModelSEED rxn37011 (Clostridium oedematiens beta- and gamma-toxins; Clostridium welchii alpha-toxin; PHOSPHOLIPASE-C-RXN.e.metaexp.1-2-DIPALMITOYLPHOSPHATIDYLCHOLINE_CPD66-34; alpha-toxin; heat-labile hemolysin; lecithinase C; lipophosphodiesterase C; lipophosphodiesterase I; phosphatidase C; phosphatidylcholine cholinephosphohydrolase; phospholipase C): H2O + 1,2-dihexadecanoyl-sn-glycero-3-phosphocholine = H+ + Phosphocholine + 1,2-dipalmitoylglycerol
